2,2',3',4,4',5-hexachlorobiphenyl
Salmo salar, Comparative Toxicogenomics Database, MeSH C029790

2,2',3',4,4',5-hexachlorobiphenyl results in decreased expression of mRNA:
- CYP1A (PMID 19607907)
